MNXR204316: reaction in the MetaNetX namespace

Reaction: biotinyl-5'-AMP + Apocarboxylase (Lys residue) = Holocarboxylase (biotin covalent bound to Lys residue of apoC) + H(+) + AMP
Mass and charge balanced.
Compounds:
- biotinyl-5'-AMP (MNXM1104306; chebi:62414), C20H27N7O9PS, charge -1, SMILES NC1=NC=NC2=C1N=CN2[C@@H]1O[C@H](COP(=O)([O-])OC(=O)CCCC[C@@H]2SC[C@@H]3NC(=O)N[C@@H]32)[C@@H](O)[C@H]1O
- Apocarboxylase (Lys residue) (MNXM1563913; vmhM:apoC_Lys), C7H13N3O2*2, charge 0, SMILES [*]NC(=O)[C@H](CCCCN)NC([*])=O
- Holocarboxylase (biotin covalent bound to Lys residue of apoC) (MNXM1563914; vmhM:apoC_Lys_btn), C17H27N5O4S*2, charge 0, SMILES [*]NC(=O)[C@H](CCCCNC(=O)CCCC[C@@H]1SCC2NC(=O)NC21)NC([*])=O
- H(+) (MNXM1; mnx:PROTON), H, charge 1, SMILES [H+]
- AMP (MNXM728294; chebi:456215), C10H12N5O7P, charge -2, SMILES NC1=NC=NC2=C1N=CN2[C@@H]1O[C@H](COP(=O)([O-])[O-])[C@@H](O)[C@H]1O

The same reaction in each source database:
- VMH BTNPL: Apocarboxylase (Lys residue) + Biotinyl-5-AMP => h + AMP + Holocarboxylase (biotin covalent bound to Lys residue of apoC)
- VMH BTNPLm: Apocarboxylase (Lys residue) + Biotinyl-5-AMP => h + AMP + Holocarboxylase (biotin covalent bound to Lys residue of apoC)
